# RASL12
Organism: Homo sapiens
Identifier: Q9NYN1
Protein name: Ras-like protein family member 12

Regulation collected from pathway and interaction resources:
1. ACVR1 (Activin receptor type-1) acts on RASL12 [HPRD, PhosphoPoint; PMID 15761153]
2. BMPR1B (Bone morphogenetic protein receptor type-1B) acts on RASL12 [HPRD, PhosphoPoint; PMID 15761153]
3. TGFBR1 (TGF-beta receptor type-1) acts on RASL12 [HPRD, PhosphoPoint; PMID 15761153]
4. AR (Androgen receptor) regulates transcription of RASL12 [HTRIdb; PMID 20610535]
5. Binding partners, no direction known: FHL2 [HINT, HuRI, IntAct; PMID 33961781, 32296183]

Intercellular roles and location: intracellular